Gadolinium
Rattus norvegicus, Comparative Toxicogenomics Database, MeSH D005682

Gadolinium results in increased activity of protein:
- Casp3 (PMID 20398695)

Gadolinium results in decreased activity of protein:
- Trpv4 (PMID 20064552)

Interactions in context:
- Gadolinium binds to and results in increased activity of CASR protein (PMID 10231437, 11071898)
- [Gadolinium binds to and results in increased activity of CASR protein] which results in increased abundance of Calcium (PMID 10231437)
- [Gadolinium binds to and results in increased activity of CASR protein] which results in increased abundance of Inositol Phosphates (PMID 10231437)
- Gadolinium inhibits the reaction [Calcium binds to and results in increased activity of CASR protein] (PMID 10231437)
- Gadolinium inhibits the reaction [SCH 23390 binds to DRD1 protein] (PMID 9109525)
- Gadolinium inhibits the reaction [3-N-methylspiperone binds to DRD2 protein] (PMID 9109525)
- Gadolinium inhibits the reaction [Calcimycin results in increased phosphorylation of MAPK1 protein] (PMID 11914123)
- Gadolinium inhibits the reaction [[Norepinephrine co-treated with Timolol] results in increased activity of MAPK1 protein] (PMID 11914123)
- Gadolinium inhibits the reaction [Calcimycin results in increased phosphorylation of MAPK3 protein] (PMID 11914123)
- Gadolinium inhibits the reaction [[Norepinephrine co-treated with Timolol] results in increased activity of MAPK3 protein] (PMID 11914123)
- [Gadolinium results in decreased activity of TRPV4 protein] which results in decreased susceptibility to Buthionine Sulfoximine (PMID 20064552)
